20-dihydro-chaetoglobosin A (cpd33185) in ModelSEED biochemistry

formula C32H38N2O5, charge 0, mass 530.663; SMILES CC1=C[C@@H](C)C/C=C/[C@H]2[C@@H]3O[C@]3(C)[C@@H](C)[C@H]3[C@H](Cc4c[nH]c5ccccc45)NC(=O)[C@]32C(=O)/C=C/[C@H](O)[C@@H]1O; InChIKey SRTKOCMGVNIWFH-AHUHYEDWSA-N

MetaCyc CPD-17432

Formed in:
- 2 O2 + 2 Reduced flavin + prochaetoglobosin IV <=> 2 H2O + 2 H+ + 2 Flavin + 20-dihydro-chaetoglobosin A (rxn43434)
- O2 + Reduced flavin + cytoglobosin D <=> H2O + H+ + Flavin + 20-dihydro-chaetoglobosin A (rxn47925)
Consumed in:
- O2 + H+ + NADH-P-OR-NOP + 20-dihydro-chaetoglobosin A <=> 2 H2O + NAD-P-OR-NOP + chaetoglobosin A (rxn45729)
- O2 + Reduced flavin + 20-dihydro-chaetoglobosin A <=> 2 H2O + H+ + Flavin + chaetoglobosin A (rxn59631)